Possible Homo sapiens genes, matched automatically to the figure's text: BDNF, NTRK2

Caption: Antiepileptic mechanism of glycolysis inhibitor 2-deoxyglucose. As a classical glycolysis inhibitor, 2-deoxyglucose (2-DG) would inhibit the energetics of glucose and decrease the ATP. Glycolysis reduction will enhance the pentose phosphate pathway (PPP) metabolism and resulting in GABAergic strength (). On the other hand, 2-DG reduces epilepsy progression by NRSF–dependent metabolic regulation of BDNF and TrkB (). Glc, glucose; G-6-P, glucose-6-phosphate; 2-DG-6-P, 2-deoxyglucose-6-phosphate; NRSF, neural restrictive silencing factor; BDNF, brain-derived neurotrophic factor; TrkB, tyrosine kinase receptor B; 5α-R, 5α-reductase.
Paper: Metabolic Control of Epilepsy: A Promising Therapeutic Target for Epilepsy. Yanqing Fei, et al. Front Neurol. 2020;11:592514. PMC7753014, F3
Pathway figure: Antiepileptic mechanism of glycolysis inhibitor 2-deoxyglucose
